Ortholog: huntingtin-interacting protein 1-related protein
KEGG ortholog K20040
Symbol: HIP1R, SLA2

Functional classification
- KEGG Orthology (KO) > Brite Hierarchies > Protein families: genetic information processing > Membrane trafficking
- Membrane trafficking > Endocytosis > Clathrin-mediated endocytosis > Others

Genes in model organisms
- Homo sapiens (human): HIP1R
- Mus musculus (house mouse): Hip1r
- Saccharomyces cerevisiae (budding yeast): SLA2
- Rattus norvegicus (rat): Hip1r
- Danio rerio (zebrafish): hip1ra, hip1rb
- Schizosaccharomyces pombe (fission yeast): end4

References
- Legendre-Guillemin V et al. HIP1 and HIP12 display differential binding to F-actin, AP2, and clathrin. Identification of a novel interaction with clathrin light chain. J Biol Chem 277:19897-904 (2002) doi:10.1074/jbc.M112310200
- Skruzny M et al. Molecular basis for coupling the plasma membrane to the actin cytoskeleton during clathrin-mediated endocytosis. Proc Natl Acad Sci U S A 109:E2533-42 (2012) doi:10.1073/pnas.1207011109
